Subunit: ALDOB
Organism: Homo sapiens

Complexes listed under this subunit:
ALDOB x18 [PDB; PDB:1xdm, PDB:8d44, PDB:1qo5, PDB:1xdl]